Biogenesis of exosomes depends on two pathways ESCRT dependent and ESCRT-independent
Extracellular vesicles in triple-negative breast cancer: current updates, challenges and future prospects. Prashant Kumar Tiwari, et al. Front Mol Biosci. 2025;12(NA). PMC12034555, F1

The biogenesis of exosomes depends on two pathways ESCRT dependent and ESCRT-independent. (A) The formation of exosomes begins with the inward budding of the plasma membrane, leading to the formation of early endosomes. Subsequently, the ESCRT complex (ESCRT 0, I, II, III) facilitates the formation of multivesicular bodies (MVBs). These MVBs either fuse with lysosomes for degradation (by autophagosomes) or translocate to the plasma membrane, where the SNARE complex aids their fusion, releasing the exosomes into the extracellular space. In ESCRT-independent mechanism RAB31 present on late endosomes that interact to EGFR, EGFR phosphorylate RAB31 viva tyrosine phosphorylation. Active RAB31 bind with Flotillin (FLOTs), now these complexes allow to formation of ILVs. Additionally, RAB31 recruit TBC1D2B that binds with protein RAB7 and prevents MVEs from fusing with lysosomes. (B) Biogenesis of apoptotic bodies begins with cytoskeletal reorganization and plasma membrane blebbing that regulated by ROCK1 and MLCK proteins. Caspase-3 triggers ROCK1, which then modifies myosin II, leading strong contractions of the cytoskeleton, and formation of membrane blebs. Further aspase-3 kinase cleaves PAK2 and add fatty acid to it, thereby increasing its activity, that help in cell membrane movement and controls cell shape. Moreover, activates JNK pathways, for the proper release of apoptotic EVs

Text mining of the figure suggests these Homo sapiens genes: TSG101, VPS28, VPS36, CHMP3, RAB31, EGFR, STAM, TBC1D2B, CD63, TBC1D28, SAMD9L, LIMK1, ROCK1, PAK2
